Reaction: angiotensin I (MNXM10710) + H2O (WATER) = His-Asp (MNXM1371079) + angiotensin II (MNXM3036)
Not balanced or not checked.
Compounds:
- angiotensin I (MNXM10710; chebi:147350), C62H89N17O14, charge 0, SMILES CC[C@H](C)[C@H](NC(=O)[C@H](CC1=CC=C(O)C=C1)NC(=O)[C@@H](NC(=O)[C@H](CCCNC(N)=[NH2+])NC(=O)[C@@H]([NH3+])CC(=O)[O-])C(C)C)C(=O)N[C@@H](CC1=CN=CN1)C(=O)N1CCC[C@H]1C(=O)N[C@@H](CC1=CC=CC=C1)C(=O)N[C@@H](CC1=CNC=N1)C(=O)N[C@@H](CC(C)C)C(=O)[O-]
- H2O (WATER; mnx:WATER), H2O, charge 0, SMILES [H]O[H]
- His-Asp (MNXM1371079; sabiorkM:27183), C10H14N4O5, charge 0, SMILES NC(CC1=CN=CN1)C(O)=NC(CC(=O)O)C(=O)O
- angiotensin II (MNXM3036; chebi:58506), C50H71N13O12, charge 0, SMILES CC[C@H](C)[C@H](NC(=O)[C@H](CC1=CC=C(O)C=C1)NC(=O)[C@@H](NC(=O)[C@H](CCCNC(N)=[NH2+])NC(=O)[C@@H]([NH3+])CC(=O)[O-])C(C)C)C(=O)N[C@@H](CC1=CN=CN1)C(=O)N1CCC[C@H]1C(=O)N[C@@H](CC1=CC=CC=C1)C(=O)[O-]

The same reaction in each source database:
- SABIO-RK: H2O + Angiotensin I = Angiotensin II + His-Asp

Names: chymase
EC numbers: 3.4.21.39 (chymase)
Source identifiers: SABIO-RK 11917
MetaNetX MNXR130912
